Organism: Homo sapiens
Source: CORUM
Cell line: HeLa cells
Purification: coimmunoprecipitation; electron microscopy
Reference: PMID 11839770

Subunits (5):
- VTI1A (vesicle transport through interaction with t-SNAREs 1A): Vesicle transport through interaction with t-SNAREs homolog 1A
- VTI1B (vesicle transport through interaction with t-SNAREs 1B): Vesicle transport through interaction with t-SNAREs homolog 1B
- VAMP4 (vesicle associated membrane protein 4): Vesicle-associated membrane protein 4
- STX6 (syntaxin 6): Syntaxin-6
- STX16 (syntaxin 16): Syntaxin-16

Complex: SNARE complex (STX6, STX16, VAMP4, VTI1a, VTI1b)
SNARE (N-ethylmaleimide-sensitive factor attachment protein receptor) complexes are responsible for membrane fusion in the secretory pathway.
Functions: vesicle fusion; synaptic vesicle exocytosis; SNARE complex; synaptic vesicle transport; membrane fusion
